Pathway figure: KRAS, A Prime Mediator in Pancreatic Lipid Synthesis through Extra Mitochondrial Glutamine and Citrate Metabolism
Paper: KRAS, A Prime Mediator in Pancreatic Lipid Synthesis through Extra Mitochondrial Glutamine and Citrate Metabolism. Isaac James Muyinda, et al. Int J Mol Sci. 2021 May;22(10):5070. PMC8150642, F2
Automatic matches of the figure's words to Homo sapiens gene names (unchecked): FAS, ACY1, ACSL3, LDHA, IDH2, GLS, GOT2, ACLY, ASCC2, IDH1, MDH1

Caption: Mutant KRAS induced rewiring of metabolism in pancreatic cancer cells to both the canonical and non-canonical glutaminolysis pathways. Oxy PPP—oxidative pentose phosphate pathway; AA—amino acids. Forward arrow: pathway progression; Forward arrow with a cross: progression is inhibited; Blunt end arrow with a cross: Absence Malonyl-CoA generation from Acetyl-coA prevents normal inhibition of CPT1.
